L-selenohomocysteine (Saccharomyces cerevisiae): relations recorded in KEGG
Pathway Commons derived these pairs by rule from the database's reactions. Any PMIDs belong to those reactions, and may not test the pair.

L-selenohomocysteine is produced from L-selenocystathionine.
L-selenohomocysteine is used to produce L-selenomethionine; tetrahydropteroyltri-L-glutamic acid.
L-selenohomocysteine reacts with 5-methyltetrahydropteroyltri-L-glutamic acid.